Butaclamol
Cavia porcellus, Comparative Toxicogenomics Database, MeSH D002069

Butaclamol binds to protein:
- DRD2 (PMID 6147851)
